Reaction: (2R)-2-hydroxy-2-(indol-3-yl)acetaldehyde (MNXM2936) + H2O (WATER) = indole-3-acetaldehyde (MNXM518) + O2 (MNXM735438)
Not balanced or not checked.

The same reaction in each source database:
- ModelSEED: O2 + 2 H+ + Indoleacetaldehyde = H2O + 3-Indoleglycolaldehyde

Names: RXN-5422.c; tryptophan 2'-dioxygenase
EC numbers: 1.13.99.3 (tryptophan 2'-dioxygenase)
Source identifiers: ModelSEED rxn24073
MetaNetX MNXR176882
